Pathway: L-lysine biosynthesis via DAP pathway
Organism: Rubrobacter xylanophilus (strain DSM 9941 / JCM 11954 / NBRC 16129 / PRD-1)

Class: Amino-acid biosynthesis

Sub-pathway: (S)-tetrahydrodipicolinate from L-aspartate
Step 4 of 4: 4-hydroxy-tetrahydrodipicolinate reductase, gene dapB (Rxyl_0096), UniProt Q1AZV2, EC 1.17.1.8
  (S)-2,3,4,5-tetrahydrodipicolinate + NAD(+) + H2O = (2S,4S)-4-hydroxy-2,3,4,5-tetrahydrodipicolinate + NADH + H(+) [RHEA:35323]
  (S)-2,3,4,5-tetrahydrodipicolinate + NADP(+) + H2O = (2S,4S)-4-hydroxy-2,3,4,5-tetrahydrodipicolinate + NADPH + H(+) [RHEA:35331]
  Location: Cytoplasm
  Evidence for the pathway: by sequence model
